Reaction: H+ + NADPH + O2 + all-trans-Retinal <-> H2O + NADP+ + Retinoate (SABIO-RK)

Homo sapiens: unspecific monooxygenase (EC 1.14.14.1), CYP1B1 (Q16678). Source: Metabolism of retinoids and arachidonic acid by human and mouse cytochrome P450 1b1 (PMID 15258110).
  all-trans-Retinal + H+ + O2 + NADPH => Retinoate + NADP+ + H2O; recombinant; pH 7.4, 37 °C; Vmax 2e-12 mol/s, concentration(all-trans-Retinal) 1e-05 to 0.0001 M, kcat/Km(all-trans-Retinal) 1513 M^-1 s^-1, concentration(unknown compound) 1.5e-07 M, Km(all-trans-Retinal) 8.5e-06 M, concentration(NADPH) 0.0005 M, kcat 0.01283 s^-1
Mus musculus: unspecific monooxygenase (EC 1.14.14.1), Cyp1b1 (Q64429). Source: Metabolism of retinoids and arachidonic acid by human and mouse cytochrome P450 1b1 (PMID 15258110).
  all-trans-Retinal + H+ + NADPH + O2 => NADP+ + Retinoate + H2O; recombinant; pH 7.4, 37 °C; Km(all-trans-Retinal) 0.0001539 M, concentration(all-trans-Retinal) 2.5e-05 to 0.0002 M, kcat 0.008667 s^-1, concentration(unknown compound) 1.5e-07 M, Vmax 1.333e-12 mol/s, concentration(NADPH) 0.0005 M, kcat/Km(all-trans-Retinal) 56.67 M^-1 s^-1